Caption: Functional interactions and biological pathways. Panel (A). Gene Ontology (GO) database describes three main functional classes: cellular components, biological processes and molecular function. A few typical examples are given to illustrate the variety of classifiers. Panel (B). Kyoto Encyclopedia of Genes and Genomes (KEGG) details functional relationships within metabolic pathways, genetic information processing, environmental information processing, cellular process, organismal systems, and human disease pathways. The progesterone-mediated oocyte maturation pathway (hsa04914) is shown as an example of a relevant pathway.
Paper: Rational Approach to Finding Genes Encoding Molecular Biomarkers: Focus on Breast Cancer. Nathalie Schneider, et al. Genes (Basel). 2022 Sep;13(9):1538. PMC9498645, F2
Pathway figure: Rational Approach to Finding Genes Encoding Molecular Biomarkers: Focus on Breast Cancer
